qkia (ZFIN:ZDB-GENE-990415-230)
Organism: Danio rerio
Type: Gene Ontology causal activity model

Annotated activities:
- qkia acts causally upstream of or within 3'-UTR-mediated mRNA stabilization [PMID 21447554]
- qkia acts causally upstream of or within skeletal muscle tissue development [PMID 21447554]
- qkia acts causally upstream of or within regulation of smoothened signaling pathway [PMID 21447554]
- qkia acts causally upstream of or within skeletal myofibril assembly [PMID 28867488]